One subsystem of iEcSMS35_1347, a genome-scale metabolic model of Escherichia coli SMS-3-5: 3 reactions and 3 genes.

1. Piperideine dehydrogenase, EC 1.5.1
   2 H2O + NAD+ + Piperideine -> 5-Aminopentanoate + H+ + NADH  (cytosol)
   Genes: garR

2. Glutarate-semialdehyde:NAD+ oxidoreductase, EC 1.2.1.20
   H2O + NAD+ + 5-Oxopentanoate <-> Glutarate + 2 H+ + NADH  (cytosol)
   Genes: gabD

3. Glutaryl-CoA synthetase, EC 6.2.1.6
   ATP + CoA + Glutarate -> ADP + Glutaryl-CoA mitochondria + Phosphate  (cytosol)
   Genes: sucD

Subsystem: Lysine Metabolism